Pathway figure: Validate the force-velocity relation of the Hill’s muscle model from a molecular perspective
Paper: Validate the force-velocity relation of the Hill’s muscle model from a molecular perspective. Yongkun Zhao, et al. Front Bioeng Biotechnol. 2022;10:1006571. PMC9614041, F1

Caption: Illustration of force generation in skeletal muscle including signaling pathway and DICR ().
